Pathway: 7,8-dihydroneopterin triphosphate biosynthesis
Organism: Haemophilus influenzae (strain PittEE)

Class: Cofactor biosynthesis

Sub-pathway: 7,8-dihydroneopterin triphosphate from GTP
Step 1 of 1: GTP cyclohydrolase 1, gene folE (CGSHiEE_04835), UniProt A5UC59, EC 3.5.4.16
  GTP + H2O = 7,8-dihydroneopterin 3'-triphosphate + formate + H(+) [RHEA:17473]
  Evidence for the pathway: by sequence model
